MNXR191542: (2R)-4-hydroxy-3-oxo-3,4-dihydro-2H-1,4-benzoxazin-2-yl beta-D-glucopyranoside beta-D-glucosidase

Reaction: DIBOA + D-glucose = DIBOA beta-D-glucoside + H2O
Mass and charge balanced.
EC numbers: 3.2.1.182 (4-hydroxy-7-methoxy-3-oxo-3,4-dihydro-2H-1,4-benzoxazin-2-yl glucoside beta-D-glucosidase)

The same reaction in each source database:
- KEGG R12209 ((2R)-4-hydroxy-3-oxo-3,4-dihydro-2H-1,4-benzoxazin-2-yl beta-D-glucopyranoside beta-D-glucosidase): DIBOA-glucoside + H2O <=> DIBOA + D-Glucose
- Rhea 33979: DIBOA beta-D-glucoside + H2O = DIBOA + D-glucose
- ModelSEED rxn41922 (DIBOA glucoside beta-D-glucosidase): H2O + (2R)-4-hydroxy-3-oxo-3,4-dihydro-2H-1,4-benzoxazin-2-yl beta-D-glucopyranoside = D-Glucose + DIBOA
